Regulated entity: ING1
Type: protein
Organism: Homo sapiens
Identifier: Q9UK53
Protein name: Inhibitor of growth protein 1

Curated causal relations that act on it:
RUNX3 (Runt-related transcription factor 3) increases the expression of ING1 by transcriptional regulation (indirect).
  Evidence (PMID 17956589; Homo sapiens, MKN-1 cell): Comprehensive analysis using a cDNA microarray showed that RUNX3 upregulated 17 apoptosis-related genes (including FADD, TRAF6, caspase-2, ING1, ING4, Calpain 10, and DNase1) and downregulated 135 apoptosis-related genes (including FLIP, PEA15, TXN2, HSPD1, IKK, and TIAL1) in MKN-1 cells.

SRC (Proto-oncogene tyrosine-protein kinase Src) down-regulates the activity of ING1 by phosphorylation at Ser126 (S-->P).
  Evidence (PMID 23585863; Homo sapiens): Src Decreases the Stability and Level of ING1. This study, as well as a previous report identifying Ser-126 of ING1 as a kinase target, confirm that ING1 stability is also regulated by phosphorylation. However, the mechanism may be complex since phosphorylation of Ser-126 stabilizes the protein while phosphorylation by Src reduces ING1 stability and causes a relocalization of ING1 from the nucleus to the cytoplasm.